Possible Homo sapiens genes, matched automatically to the figure's text: CAMP

Caption: β-adrenergic receptor-mediated signaling pathways. The canonical pathway is G-protein-dependent (left side), while the non-canonical pathway is G-protein-independent (right side). AC, adenylyl cyclase; ATP, adenosine triphosphate; cAMP, cyclic adenosine 3′,5′-monophosphate; ERK, extracellular signal-regulated kinase; GRK, G-protein-coupled receptor kinase; NE, norepinephrine; PKA, protein kinase A
Paper: Neuroimmune Interactions and Their Role in Immune Cell Trafficking in Cardiovascular Diseases and Cancer. Yutang Wang, et al. Int J Mol Sci. 2025 Mar;26(6). PMC11941982, F6
Pathway figure: Beta-adrenergic receptor-mediated signaling pathways
